EC 5.4.99.18: 5-(carboxyamino)imidazole ribonucleotide mutase (BRENDA)
Reaction: 5-carboxyamino-1-(5-phospho-D-ribosyl)imidazole = 5-amino-1-(5-phospho-D-ribosyl)imidazole-4-carboxylate
Class: Isomerases > Intramolecular transferases > Transferring other groups
Synonyms: N5-CAIR mutase, N5-carboxyaminoimidazole ribonucleotide mutase, N5-carboxyaminoimidazole ribonucleotide synthetase, PurE
BRENDA pathways: purine metabolism
KEGG pathways: Biosynthesis of secondary metabolites; Purine metabolism
MetaCyc pathways: inosine-5'-phosphate biosynthesis I; inosine-5'-phosphate biosynthesis II; inosine-5'-phosphate biosynthesis III

Meyer, E.; Leonard, N.J.; Bhat, B.; Stubbe, J.; Smith, J.M. Purification and characterization of the purE, purK, and purC gene products: identification of a previously unrecognized energy requirement in the purine biosynthetic pathway (1992), Biochemistry, 31, 5022-5032.
Organisms: Escherichia coli
Subunits: octamer (8 * 17000, SDS-PAGE)
Molecular weight: 17000 Da (8 * 17000, SDS-PAGE); 126000 Da (gel filtration); 136000 Da (sucrose density gradient ultracentrifugation)
Names used: PurE

Meyer, E.; Kappock, T.J.; Osuji, C.; Stubbe, J. Evidence for the Direct Transfer of the carboxylate of N5-carboxyaminoimidazole ribonucleotide (N5-CAIR) to generate 4-carboxy-5-aminoimidazole ribonucleotide catalyzed by Escherichia coli PurE, an N5-CAIR mutase (1999), Biochemistry, 38, 3012-3018.
Organisms: Escherichia coli
Substrates and products: 5-carboxyamino-1-(5-phospho-D-ribosyl)imidazole -> 5-amino-1-(5-phospho-D-ribosyl)imidazole-4-carboxylate (the carbamate carboxylate is directly transferred to generate 5-amino-1-(5-phospho-D-ribosyl)imidazole-4-carboxylate, without equilibration with HCO3- and CO2 in solution)
Names used: PurE

Settembre, E.C.; Chittuluru, J.R.; Mill, C.P.; Kappock, T.J.; Ealick, S.E. Acidophilic adaptations in the structure of Acetobacter aceti N5-carboxyaminoimidazole ribonucleotide mutase (PurE) (2004), Acta Crystallogr. Sect. D, 60, 1753-1760.
Organisms: Acetobacter aceti
Crystal structure: hanging-drop method, crystals grow best at 295 K with the optimized mother-liquor conditions of 21-23% PEG 4K, 0.19 M ammonium acetate and 90 mM citrate, pH 5.25-5.5. Crystals belong to space group I422, with unit-cell parameters a = 99.25, c = 164.81 A
Names used: PurE

Mueller, E.J.; Meyer, E.; Rudolph, J.; Davisson, V.J.; Stubbe, J. N5-carboxyaminoimidazole ribonucleotide: evidence for a new intermediate and two new enzymatic activities in the de novo purine biosynthetic pathway of Escherichia coli (1994), Biochemistry, 33, 2269-2278.
Organisms: Escherichia coli
Substrates and products: 5-carboxyamino-1-(5-phospho-D-ribosyl)imidazole <=> 5-amino-1-(5-phospho-D-ribosyl)imidazole-4-carboxylate
Names used: PurE

Chung, S.O.; Lee, J.H.; Lee, S.Y.; Lee, D.S. Genomic organization of purK and purE in Brevibacterium ammoniagenes ATCC 6872: purE locus provides a clue for genomic evolution (1996), FEMS Microbiol. Lett., 137, 265-268.
Organisms: Corynebacterium ammoniagenes
Names used: PurE
Organism: ATCC 6872

Sorensen, I.S.; Dandanell, G. Identification and sequence analysis of Sulfolobus solfataricus purE and purK genes (1997), FEMS Microbiol. Lett., 154, 173-180.
Organisms: Saccharolobus solfataricus, Saccharolobus solfataricus DSM 1617
Protein: DSM1617 [Saccharolobus solfataricus, Saccharolobus solfataricus DSM 1617]
Names used: N5-CAIR mutase [Saccharolobus solfataricus]; N5-carboxyaminoimidazole ribonucleotide mutase [Saccharolobus solfataricus]; PurE [Saccharolobus solfataricus]

Watanabe, W.; Sampei, G.; Aiba, A.; Mizobuchi, K. Identification and sequence analysis of Escherichia coli purE and purK genes encoding 5'-phosphoribosyl-5-amino-4-imidazole carboxylase for de novo purine biosynthesis (1989), J. Bacteriol., 171, 198-204.
Organisms: Escherichia coli
Names used: PurE
Organism: NK6051

Schwarzenbacher, R.; Jaroszewski, L.; von Delft, F.; et al. Crystal structure of a phosphoribosylaminoimidazole mutase PurE from Thermotoga maritima at 1.77 A resolution (2004), Proteins, 55, 474-478.
Organisms: Thermotoga maritima
Crystal structure: nanodroplet vapor diffusion method, 1.77 A resolution, unit cell parameters: a = b = 103.25 A, c = 65.45 A, alpha = beta = 90°
Names used: PurE

Mathews, I.I.; Kappock, T.J.; Stubbe, J.; Ealick, S.E. Crystal structure of Escherichia coli PurE, an unusual mutase in the purine biosynthetic pathway (1999), Structure, 7, 1395-1406.
Organisms: Escherichia coli
Crystal structure: hanging-drop vapor-diffusion method, crystals grown in the presence of 4-carboxaminoimidazole ribonucleotide belong to space group P2(1)2(1)2(1), with unit cell parameters a = 86.92, b = 94.55 and c = 149.96 A. The 1.5 A crystal structure reveals an octameric structure with 422 symmetry
Names used: PurE

Constantine, C.Z.; Starks, C.M.; Mill, C.P.; Ransome, A.E.; Karpowicz, S.J.; Francois, J.A.; Goodman, R.A.; Kappock, T.J. Biochemical and structural studies of N5-carboxyaminoimidazole ribonucleotide mutase from the acidophilic bacterium Acetobacter aceti (2006), Biochemistry, 45, 8193-8208.
Organisms: Acetobacter aceti
Protein: purK (Q2QJL2)
Reaction and mechanism: 5-carboxyamino-1-(5-phospho-D-ribosyl)imidazole = 5-amino-1-(5-phospho-D-ribosyl)imidazole-4-carboxylate (H89 is not essential and does not function as part of a proton relay system. For synthesis of 5-amino-1-(5-phospho-D-ribosyl)imidazole-4-carboxylate, the carboxylate moiety is positioned in a small pocket proposed to facilitate nucleotide decarboxylation. In the reverse direction, enzyme favors protonation of 5-amino-1-(5-phospho-D-ribosyl)imidazole-4-carboxylate C4)
Substrates and products: 5-amino-1-(5-phospho-D-ribosyl)imidazole-4-carboxylate <=> 5-carboxyamino-1-(5-phospho-D-ribosyl)imidazole; 5-carboxyamino-1-(5-phospho-D-ribosyl)imidazole <=> 5-amino-1-(5-phospho-D-ribosyl)imidazole-4-carboxylate
KM: 0.0007 mM for 5-amino-1-(5-phospho-D-ribosyl)imidazole-4-carboxylate (mutant H89G, 37°C, pH 8.0); 0.0014 mM for 5-amino-1-(5-phospho-D-ribosyl)imidazole-4-carboxylate (mutant H89N, 37°C, pH 8.0); 0.006 mM for 5-amino-1-(5-phospho-D-ribosyl)imidazole-4-carboxylate (mutant H89D, 37°C, pH 8.0); 0.008 mM for 5-amino-1-(5-phospho-D-ribosyl)imidazole-4-carboxylate (wild-type, 37°C, pH 8.0); 0.008 mM for 5-amino-1-(5-phospho-D-ribosyl)imidazole-4-carboxylate (mutant H89V, 37°C, pH 8.0); 0.009 mM for 5-amino-1-(5-phospho-D-ribosyl)imidazole-4-carboxylate (mutant H89F, 37°C, pH 8.0); 0.03 mM for 5-amino-1-(5-phospho-D-ribosyl)imidazole-4-carboxylate (mutant H59Q, 37°C, pH 8.0); 0.2 mM for 5-amino-1-(5-phospho-D-ribosyl)imidazole-4-carboxylate (mutant H59D, 37°C, pH 8.0)
kcat: 0.0006 s-1 for 5-amino-1-(5-phospho-D-ribosyl)imidazole-4-carboxylate (mutant H59Q, 37°C, pH 8.0); 0.063 s-1 for 5-amino-1-(5-phospho-D-ribosyl)imidazole-4-carboxylate (mutant H89N, 37°C, pH 8.0); 0.4 s-1 for 5-amino-1-(5-phospho-D-ribosyl)imidazole-4-carboxylate (mutant H89D, 37°C, pH 8.0); 0.49 s-1 for 5-amino-1-(5-phospho-D-ribosyl)imidazole-4-carboxylate (mutant H59D, 37°C, pH 8.0); 0.97 s-1 for 5-amino-1-(5-phospho-D-ribosyl)imidazole-4-carboxylate (mutant H89G, 37°C, pH 8.0); 1.97 s-1 for 5-amino-1-(5-phospho-D-ribosyl)imidazole-4-carboxylate (mutant H89F, 37°C, pH 8.0); 2.1 s-1 for 5-amino-1-(5-phospho-D-ribosyl)imidazole-4-carboxylate (mutant H89V, 37°C, pH 8.0); 12.2 s-1 for 5-amino-1-(5-phospho-D-ribosyl)imidazole-4-carboxylate (wild-type, 37°C, pH 8.0)
Specific activity: 36 µmol/min/mg (pH 8.0, 37°C, direction of decarboxylation of 5-amino-1-(5-phospho-D-ribosyl)imidazole-4-carboxylate)
Variants: H59A (inactive); H59D (0.16% of wild-type activity); H59F (inactive); H59N (inactive, crystallization data); H59Q (almost inactive); H59S (inactive); H89D (4.4% of wild-type activity); H89F (14% of wild-type activity); H89G (91% of wild-type activity); H89N (2.9% of wild-type activity); H89V (17% of wild-type activity)
Subunits: octamer (8 * 18900, calculated, 8 * 21000, SDS-PAGE, 8 * 18864, ESI-MS)
Molecular weight: 18864 Da (8 * 18900, calculated, 8 * 21000, SDS-PAGE, 8 * 18864, ESI-MS); 18900 Da (8 * 18900, calculated, 8 * 21000, SDS-PAGE, 8 * 18864, ESI-MS); 21000 Da (8 * 18900, calculated, 8 * 21000, SDS-PAGE, 8 * 18864, ESI-MS); 197000 Da (gel filtration)
pH stability: 7 (maximum of enzyme stability near pH 7.0)
Thermal stability: 85 °C (melting temperature)
Crystal structure: mutant H59N soaked in 5-amino-1-(5-phospho-D-ribosyl)imidazole-4-carboxylate, protonation of 5-amino-1-(5-phospho-D-ribosyl)imidazole-4-carboxylate C4 may occur in absence of H59
Cloning: enzyme is active in Escherichia coli

Hoskins, A.A.; Morar, M.; Kappock, T.J.; Mathews, I.I.; Zaugg, J.B.; Barder, T.E.; Peng, P.; Okamoto, A.; Ealick, S.E.; Stubbe, J. N5-CAIR mutase: role of a CO2 binding site and substrate movement in catalysis (2007), Biochemistry, 46, 2842-2855.
Organisms: Escherichia coli
Protein: purE (P0AG18)
Reaction and mechanism: 5-carboxyamino-1-(5-phospho-D-ribosyl)imidazole = 5-amino-1-(5-phospho-D-ribosyl)imidazole-4-carboxylate (common, buried carboxylate or CO2 binding site for substrate and product in a hydrophobic pocket, in which the carboxylate or CO2 interacts with backbone amides. The carboxylate orients the substrate for proton transfer from His45 to 5-carboxyamino-1-(5-phospho-D-ribosyl)imidazole to form an enzyme-bound aminoimidazole ribonucleotide and CO2 intermediate. subsequent movement of the aminoimidazole moiety reorients it for addition of CO2 at C4 to generate iso-5-amino-1-(5-phospho-D-ribosyl)imidazole-4-carboxylate. H5 is now in a position to remove a C4 proton to produce 5-amino-1-(5-phospho-D-ribosyl)imidazole-4-carboxylate)
Substrates and products: 5-amino-1-(5-phospho-D-ribosyl)imidazole-4-carboxylate <=> 5-carboxyamino-1-(5-phospho-D-ribosyl)imidazole; 5-carboxyamino-1-(5-phospho-D-ribosyl)imidazole <=> 5-amino-1-(5-phospho-D-ribosyl)imidazole-4-carboxylate
KM: 0.0226 mM for 5-amino-1-(5-phospho-D-ribosyl)imidazole-4-carboxylate (wild-type, pH 7.5, 23°C)
kcat: 0.0004 s-1 for 5-amino-1-(5-phospho-D-ribosyl)imidazole-4-carboxylate (mutant H45W, pH 7.5, 23°C); 0.0012 s-1 for 5-amino-1-(5-phospho-D-ribosyl)imidazole-4-carboxylate (mutant H45Q, pH 7.5, 23°C); 0.0021 s-1 for 5-carboxyamino-1-(5-phospho-D-ribosyl)imidazole (mutant H45Q, pH 7.5, 23°C); 15.5 s-1 for 5-carboxyamino-1-(5-phospho-D-ribosyl)imidazole (wild-type, pH 7.5, 23°C); 15.6 s-1 for 5-amino-1-(5-phospho-D-ribosyl)imidazole-4-carboxylate (wild-type, pH 7.5, 23°C)
Variants: H45N (very low catalytic activity); H45Q (very low catalytic activity); H45W (very low catalytic activity)
Crystal structure: wild-type cocrystallized with 4-nitroaminoimidazole ribonucleotide and mutants H45N and H45Q soaked with 5-amino-1-(5-phospho-D-ribosyl)imidazole-4-carboxylate
Cloning: expression in Escherichia coli

Schaefer, J.; Jiang, H.; Ransome, A.E.; Kappock, T.J. Multiple active site histidine protonation states in Acetobacter aceti N5-carboxyaminoimidazole ribonucleotide mutase detected by REDOR NMR (2007), Biochemistry, 46, 9507-9512.
Organisms: Acetobacter aceti
Protein: purE (Q2QJL3)
Crystal structure: multiple REDOR NMR studies of a 151000 Da complex of uniformly 15N-labeled enzyme and the active site ligand [6-13C]-citrate show a single ionization equilibrium associated with the key histidine H59. H59 exists in approximately equimolar amounts of an Ndelta-unprotonated pyridine-like form and an Ndelta-protonated pyrrole-like form. Proton transfer mechanism involves H59 Ndelta

Brugarolas, P.; Duguid, E.M.; Zhang, W.; Poor, C.B.; He, C. Structural and biochemical characterization of N5-carboxyaminoimidazole ribonucleotide synthetase and N5-carboxyaminoimidazole ribonucleotide mutase from Staphylococcus aureus (2011), Acta Crystallogr. Sect. D, 67, 707-715.
Organisms: Staphylococcus aureus
Protein: A0A0H3K7Y1 (gene purE)
Natural substrates and products: 5-carboxyamino-1-(5-phospho-D-ribosyl)imidazole -> 5-amino-1-(5-phospho-D-ribosyl)imidazole-4-carboxylate
Metals and ions: Mg2+ (required)
Function: His38 is essential for function, role of His38 as a general acid/base catalyst, structure analysis, comparison to Homo sapiens class II PurE enzyme, active site structure, overview
Variants: H38F (site-directed mutagenesis of the catalytic residue renders the enzyme inactive); H38N (site-directed mutagenesis of the catalytic residue renders the enzyme inactive); H38W (site-directed mutagenesis of the catalytic residue renders the enzyme inactive)
pH optimum: 7.8 (assay at)
Temperature optimum: 30 °C (assay at)
Crystal structure: purified recombinant detagged enzyme, crystallization at room temperature, 10 mg/ml protein is mixed with a reservoir solution consisting of 0.1 M sodium acetate trihydrate, pH 4.5, and 2 M ammonium sulfate, 24 h, X-ray diffraction structure determination and analysis at 1.45 Aresolution, molecular replacement using the structure of Bacillus anthracis PurE, PDB ID 1xmp, as template
Cloning: gene purE, expression of His-tagged enzyme in Escherichia coli strain BL21 Star (DE3)
Purification: recombinant His-tagged enzyme from Escherichia coli strain BL21 Star (DE3) by nickel affinity chromatography, tag cleavage by TEV protease, and gel filtration
Names used: N5-carboxyaminoimidazole ribonucleotide synthetase; PurE

Kim, A.; Wolf, N.; Zhu, T.; Johnson, M.; Deng, J.; Cook, J.; Fung, L. Identification of Bacillus anthracis PurE inhibitors with antimicrobial activity (2015), Bioorg. Med. Chem., 23, 1492-1499 .
Organisms: Bacillus anthracis
Protein: A0A150QXP6
Natural substrates and products: 5-carboxyamino-1-(5-phospho-D-ribosyl)imidazole <=> 5-amino-1-(5-phospho-D-ribosyl)imidazole-4-carboxylate
Inhibitors (-): 3-chloro-N-(5-(2,5-dichlorophenyl)-1,3,4-oxadiazol-2-yl)benzamide (19% inhibition at 0.010 mM); 4-benzoyl-N-(5-(2,4-dimethylphenyl)-1,3,4-oxadiazol-2-yl)benzamide (13% inhibition at 0.010 mM); 4-Nitro-5-aminoimidazole ribonucleotide (NAIR); Ciprofloxacin; linezolid; high-throughput screening of compounds binding to Bacillus anthracis PurE. A a low ionic strength buffer condition is used to accentuate the thermal shift stabilization induced by compound binding to Bacillus anthracis PurE. Computational ligand docking to the active site. Determination of inhibitory compounds for inhibition of BaPurE activity and for cytotoxicity against Bacillus anthracis (DELTAANR strain), Escherichia coli (BW25113 strain, wild-type and DELTATolC), Francisella tularensis, Staphylococcus aureus (both methicillin susceptible and methicillin-resistant strains) and Yersinia pestis. Minimum inhibitory concentration (MIC) and minimum bactericidal concentration (MBC) values, overview
Subunits: octamer (8 * 17322, mass spectrometry, 8 * 17323, sequence calculation)
Molecular weight: 149000 Da (gel filtration)
pH optimum: 7.4 (assay at)
Temperature optimum: 20 °C (assay at)
Cloning: recombinant enzyme expression
Purification: recombinant enzyme to over 85% purity
Names used: N5-CAIR mutase; N5-carboxy-amino-imidazole ribonucleotide mutase; PurE

Lei, H.; Jones, C.; Zhu, T.; Patel, K.; Wolf, N.M.; Fung, L.W.; Lee, H.; Johnson, M.E. Identification of B. anthracis N(5)-carboxyaminoimidazole ribonucleotide mutase (PurE) active site binding compounds via fragment library screening (2016), Bioorg. Med. Chem., 24, 596-605 .
Organisms: Bacillus anthracis
Protein: A0A1S0QXP6
Natural substrates and products: 5-carboxyamino-1-(5-phospho-D-ribosyl)imidazole <=> 5-amino-1-(5-phospho-D-ribosyl)imidazole-4-carboxylate
Inhibitors (-): (2-bromo-5-ethoxy-4-methoxyphenyl)methanol; (2-ethoxyphenyl)(morpholino)methanethione; (5-(2-chlorophenyl)isoxazol-3-yl)methanamine; 2-methyl-N-(5-methylthiazol-2-yl)furan-3-carboxamide; 3,4-dihydroxybenzoic acid (a scaffold hit from library screening); 3-(4-methoxyphenyl)-1H-pyrazol-5-amine; 3-phenyl-[1,2,4]triazolo[3,4-b][1,3,4]thiadiazol-6-amine; 4,5-dichlorobenzene-1,2-diol; 5-ethyl-N-(1,3,4-thiadiazol-2-yl)thiophene-2-carboxamide (49% inhibition at 0.025 mM); 5-fluoro-1H-indole-2-carboxylic acid (a scaffold hit from library screening); 6-methoxyquinolin-3-amine; indoline-1-carbothioamide; isoquinolin-1-amine (a scaffold hit from library screening); N-(3-fluorophenyl)-5-methylisoxazole-3-carboxamide; N-(p-tolyl)-1,2,3,4-thiatriazol-5-amine (36% inhibition at 0.1 mM); pyridin-4-yl(p-tolyl)methanamine
Function: metabolism (enzyme PurE is involved in the de novo purine biosynthesis pathway); physiological function (enzyme PurE is crucial for Bacillus anthracis survival in serum)
pH optimum: 7.5 (assay at)
Temperature optimum: 25 °C (assay at)
Cloning: recombinant expression of N-terminally His-tagged enzyme
Purification: recombinant N-terminally His-tagged enzyme by nickel affinity chromatography, and tag cleavage by thrombin, followed by another step of nickel affinity chromatography, benzamidine affinity chromatography, and gel filtration
Application: drug development (the enzyme in the de novo purine biosynthesis pathway is an attractive target for antibacterial drug design. Zenobia fragment library screening by saturation transfer difference nucleus magnetic resonance (STD-NMR), water-ligand observed via gradient spectroscopy (WaterLOGSY) NMR, and surface plasmon resonance (SPR) methods, method optimization, overview. The selected compouds are categorized into five different basic scaffolds, and at least two fragments from two different scaffolds exhibit inhibitory activity against the BaPurE enzyme)
Names used: BaPurE; N5-carboxyaminoimidazole ribonucleotide mutase; PurE